Pathway figure: Mechanical signaling network in tumors, including mechanosensors, signaling pathways and cytoskeletal and nuclear effectors
Paper: Mechanical regulation of microenvironment remodeling in brain tumors: from mechanism to therapy. Heng Fan, et al. J Neuroinflammation. 2026;23(NA). PMC13326260, F3
Candidate Homo sapiens genes, from OCR of the figure and alias matching: SRC, RHOA, TRPV4, PIEZO1

Caption: Mechanical signaling network in tumors, including mechanosensors, signaling pathways and cytoskeletal and nuclear effectors. Mechanical cues are sensed by integrins, Piezo1 and TRPV4 channels, and membrane-associated structures such as the glycocalyx, junctional complexes, and Plexin-B2. These inputs activate canonical signaling pathways, primarily integrin-FAK-Src and Ca2+-dependent cascades, which engage MAPK-ERK and PI3K-AKT pathways alongside RhoA-ROCK mediated actomyosin contractility and focal adhesion dynamics. Additional pathways, including Wnt/β-catenin and TGF-β/Smad, further integrate mechanical signals with transcriptional regulation. Actomyosin contractility functions as a central hub that integrates upstream signals and transmits forces to the nucleus via the LINC complex, while promoting YAP/TAZ activation. Together, these pathways coordinate nuclear responses, including chromatin remodeling and transcriptional programs governing proliferation, migration, stemness, and ECM remodeling
